monoisononylphthalate (part 1 of 3)
Mus musculus, Comparative Toxicogenomics Database, MeSH C471400

Monoisononylphthalate results in increased expression of mRNA:
- Cd36, Fabp4 (PMID 35421560)

Interactions in context:
- [monoethyl phthalate co-treated with mono-(2-ethylhexyl)phthalate co-treated with monobutyl phthalate co-treated with monoisononylphthalate co-treated with mono-isobutyl phthalate co-treated with mono-benzyl phthalate] affects the expression of ACVR1C mRNA (PMID 39752319)
- [monoethyl phthalate co-treated with mono-(2-ethylhexyl)phthalate co-treated with mono-isobutyl phthalate co-treated with monoisononylphthalate co-treated with mono-benzyl phthalate] affects the expression of AHR mRNA (PMID 31884101)
- [monoethyl phthalate co-treated with mono-(2-ethylhexyl)phthalate co-treated with mono-isobutyl phthalate co-treated with monoisononylphthalate co-treated with mono-benzyl phthalate] affects the expression of AHRR mRNA (PMID 31884101)
- [monoethyl phthalate co-treated with mono-(2-ethylhexyl)phthalate co-treated with mono-isobutyl phthalate co-treated with monoisononylphthalate co-treated with mono-benzyl phthalate] results in increased expression of AIFM1 mRNA (PMID 31884101)
- [monoethyl phthalate co-treated with mono-(2-ethylhexyl)phthalate co-treated with monobutyl phthalate co-treated with monoisononylphthalate co-treated with mono-isobutyl phthalate co-treated with mono-benzyl phthalate] affects the expression of ALDH1B1 mRNA (PMID 39752319)
- [monoethyl phthalate co-treated with mono-(2-ethylhexyl)phthalate co-treated with monobutyl phthalate co-treated with monoisononylphthalate co-treated with mono-isobutyl phthalate co-treated with mono-benzyl phthalate] affects the expression of ANGPTL4 mRNA (PMID 39752319)
- [monoethyl phthalate co-treated with mono-(2-ethylhexyl)phthalate co-treated with monobutyl phthalate co-treated with monoisononylphthalate co-treated with mono-isobutyl phthalate co-treated with mono-benzyl phthalate] affects the expression of ANLN mRNA (PMID 39752319)
- [monoethyl phthalate co-treated with mono-(2-ethylhexyl)phthalate co-treated with monobutyl phthalate co-treated with monoisononylphthalate co-treated with mono-isobutyl phthalate co-treated with mono-benzyl phthalate] affects the expression of ANXA3 mRNA (PMID 39752319)
- [monoethyl phthalate co-treated with mono-(2-ethylhexyl)phthalate co-treated with mono-isobutyl phthalate co-treated with monoisononylphthalate co-treated with mono-benzyl phthalate] results in decreased expression of AR mRNA (PMID 31884101)
- [monoethyl phthalate co-treated with mono-(2-ethylhexyl)phthalate co-treated with monobutyl phthalate co-treated with monoisononylphthalate co-treated with mono-isobutyl phthalate co-treated with mono-benzyl phthalate] affects the expression of ARHGAP11A mRNA (PMID 39752319)
- [monoethyl phthalate co-treated with mono-(2-ethylhexyl)phthalate co-treated with mono-isobutyl phthalate co-treated with monoisononylphthalate co-treated with mono-benzyl phthalate] affects the expression of ARNT mRNA (PMID 31884101)
- [monoethyl phthalate co-treated with mono-(2-ethylhexyl)phthalate co-treated with monobutyl phthalate co-treated with monoisononylphthalate co-treated with mono-isobutyl phthalate co-treated with mono-benzyl phthalate] affects the expression of ASF1B mRNA (PMID 39752319)
- [monoethyl phthalate co-treated with mono-(2-ethylhexyl)phthalate co-treated with monobutyl phthalate co-treated with monoisononylphthalate co-treated with mono-isobutyl phthalate co-treated with mono-benzyl phthalate] affects the expression of ASPM mRNA (PMID 39752319)
- [monoethyl phthalate co-treated with mono-(2-ethylhexyl)phthalate co-treated with monobutyl phthalate co-treated with monoisononylphthalate co-treated with mono-isobutyl phthalate co-treated with mono-benzyl phthalate] affects the expression of ATF3 mRNA (PMID 39752319)
- [monoethyl phthalate co-treated with mono-(2-ethylhexyl)phthalate co-treated with monobutyl phthalate co-treated with monoisononylphthalate co-treated with mono-isobutyl phthalate co-treated with mono-benzyl phthalate] affects the expression of AURKA mRNA (PMID 39752319)
- [monoethyl phthalate co-treated with mono-(2-ethylhexyl)phthalate co-treated with monobutyl phthalate co-treated with monoisononylphthalate co-treated with mono-isobutyl phthalate co-treated with mono-benzyl phthalate] affects the expression of BASP1 mRNA (PMID 39752319)
- [monoethyl phthalate co-treated with mono-(2-ethylhexyl)phthalate co-treated with mono-isobutyl phthalate co-treated with monoisononylphthalate co-treated with mono-benzyl phthalate] results in increased expression of BAX mRNA (PMID 31884101)
- [monoethyl phthalate co-treated with mono-(2-ethylhexyl)phthalate co-treated with mono-isobutyl phthalate co-treated with monoisononylphthalate co-treated with mono-benzyl phthalate] affects the expression of BCL2 mRNA (PMID 31884101)
- [monoethyl phthalate co-treated with mono-(2-ethylhexyl)phthalate co-treated with monobutyl phthalate co-treated with monoisononylphthalate co-treated with mono-isobutyl phthalate co-treated with mono-benzyl phthalate] results in increased expression of BCL2L10 mRNA (PMID 33511402)
- [monoethyl phthalate co-treated with mono-(2-ethylhexyl)phthalate co-treated with mono-isobutyl phthalate co-treated with monoisononylphthalate co-treated with mono-benzyl phthalate] results in decreased expression of BCL2L10 mRNA (PMID 31884101)
- [monoethyl phthalate co-treated with mono-(2-ethylhexyl)phthalate co-treated with monobutyl phthalate co-treated with monoisononylphthalate co-treated with mono-isobutyl phthalate co-treated with mono-benzyl phthalate] affects the expression of BEAN1 mRNA (PMID 39752319)
- [monoethyl phthalate co-treated with mono-(2-ethylhexyl)phthalate co-treated with monobutyl phthalate co-treated with monoisononylphthalate co-treated with mono-isobutyl phthalate co-treated with mono-benzyl phthalate] affects the expression of BEX4 mRNA (PMID 39752319)
- [monoethyl phthalate co-treated with mono-(2-ethylhexyl)phthalate co-treated with monobutyl phthalate co-treated with monoisononylphthalate co-treated with mono-isobutyl phthalate co-treated with mono-benzyl phthalate] affects the expression of BICC1 mRNA (PMID 39752319)
- [monoethyl phthalate co-treated with mono-(2-ethylhexyl)phthalate co-treated with mono-isobutyl phthalate co-treated with monoisononylphthalate co-treated with mono-benzyl phthalate] results in increased expression of BID mRNA (PMID 31884101)
- [monoethyl phthalate co-treated with mono-(2-ethylhexyl)phthalate co-treated with monobutyl phthalate co-treated with monoisononylphthalate co-treated with mono-isobutyl phthalate co-treated with mono-benzyl phthalate] affects the expression of BLM mRNA (PMID 39752319)
- [monoethyl phthalate co-treated with mono-(2-ethylhexyl)phthalate co-treated with mono-isobutyl phthalate co-treated with monoisononylphthalate co-treated with mono-benzyl phthalate] results in decreased expression of BOK mRNA (PMID 31884101)
- [monoethyl phthalate co-treated with mono-(2-ethylhexyl)phthalate co-treated with monobutyl phthalate co-treated with monoisononylphthalate co-treated with mono-isobutyl phthalate co-treated with mono-benzyl phthalate] affects the expression of BUB3 mRNA (PMID 39752319)
- [monoethyl phthalate co-treated with mono-(2-ethylhexyl)phthalate co-treated with monobutyl phthalate co-treated with monoisononylphthalate co-treated with mono-isobutyl phthalate co-treated with mono-benzyl phthalate] affects the expression of CALR mRNA (PMID 39752319)
- [monoethyl phthalate co-treated with mono-(2-ethylhexyl)phthalate co-treated with mono-isobutyl phthalate co-treated with monoisononylphthalate co-treated with mono-benzyl phthalate] results in decreased expression of CASP3 mRNA (PMID 31884101)
- [monoethyl phthalate co-treated with mono-(2-ethylhexyl)phthalate co-treated with mono-isobutyl phthalate co-treated with monoisononylphthalate co-treated with mono-benzyl phthalate] results in decreased expression of CASP8 mRNA (PMID 31884101)
- [monoethyl phthalate co-treated with mono-(2-ethylhexyl)phthalate co-treated with mono-isobutyl phthalate co-treated with monoisononylphthalate co-treated with mono-benzyl phthalate] results in increased expression of CAT mRNA (PMID 31884101)
- [monoethyl phthalate co-treated with mono-(2-ethylhexyl)phthalate co-treated with monobutyl phthalate co-treated with monoisononylphthalate co-treated with mono-isobutyl phthalate co-treated with mono-benzyl phthalate] affects the expression of CCBE1 mRNA (PMID 39752319)
- [monoethyl phthalate co-treated with mono-(2-ethylhexyl)phthalate co-treated with monobutyl phthalate co-treated with monoisononylphthalate co-treated with mono-isobutyl phthalate co-treated with mono-benzyl phthalate] affects the expression of CCK mRNA (PMID 39752319)
- [monoethyl phthalate co-treated with mono-(2-ethylhexyl)phthalate co-treated with monobutyl phthalate co-treated with monoisononylphthalate co-treated with mono-isobutyl phthalate co-treated with mono-benzyl phthalate] affects the expression of CCL5 mRNA (PMID 39752319)
- [monoethyl phthalate co-treated with mono-(2-ethylhexyl)phthalate co-treated with mono-isobutyl phthalate co-treated with monoisononylphthalate co-treated with mono-benzyl phthalate] results in decreased expression of CCNA2 mRNA (PMID 31884101)
- [monoethyl phthalate co-treated with mono-(2-ethylhexyl)phthalate co-treated with monobutyl phthalate co-treated with monoisononylphthalate co-treated with mono-isobutyl phthalate co-treated with mono-benzyl phthalate] affects the expression of CCNB1 mRNA (PMID 39752319)
- [monoethyl phthalate co-treated with mono-(2-ethylhexyl)phthalate co-treated with mono-isobutyl phthalate co-treated with monoisononylphthalate co-treated with mono-benzyl phthalate] results in decreased expression of CCNB1 mRNA (PMID 31884101)
- [monoethyl phthalate co-treated with mono-(2-ethylhexyl)phthalate co-treated with mono-isobutyl phthalate co-treated with monoisononylphthalate co-treated with mono-benzyl phthalate] results in decreased expression of CCNB2 mRNA (PMID 31884101)
- [monoethyl phthalate co-treated with mono-(2-ethylhexyl)phthalate co-treated with mono-isobutyl phthalate co-treated with monoisononylphthalate co-treated with mono-benzyl phthalate] results in decreased expression of CCND3 mRNA (PMID 31884101)
- [monoethyl phthalate co-treated with mono-(2-ethylhexyl)phthalate co-treated with mono-isobutyl phthalate co-treated with monoisononylphthalate co-treated with mono-benzyl phthalate] results in decreased expression of CCNE1 mRNA (PMID 31884101)
- [monoethyl phthalate co-treated with mono-(2-ethylhexyl)phthalate co-treated with monobutyl phthalate co-treated with monoisononylphthalate co-treated with mono-isobutyl phthalate co-treated with mono-benzyl phthalate] affects the expression of CCNF mRNA (PMID 39752319)
- [monoethyl phthalate co-treated with mono-(2-ethylhexyl)phthalate co-treated with monobutyl phthalate co-treated with monoisononylphthalate co-treated with mono-isobutyl phthalate co-treated with mono-benzyl phthalate] affects the expression of CD24A mRNA (PMID 39752319)
- GW 6471 promotes the reaction [monoisononylphthalate results in increased expression of CD36 mRNA] (PMID 35421560)
- [monoethyl phthalate co-treated with mono-(2-ethylhexyl)phthalate co-treated with monobutyl phthalate co-treated with monoisononylphthalate co-treated with mono-isobutyl phthalate co-treated with mono-benzyl phthalate] affects the expression of CD47 mRNA (PMID 39752319)
- [monoethyl phthalate co-treated with mono-(2-ethylhexyl)phthalate co-treated with monobutyl phthalate co-treated with monoisononylphthalate co-treated with mono-isobutyl phthalate co-treated with mono-benzyl phthalate] affects the expression of CDCA8 mRNA (PMID 39752319)
- [monoethyl phthalate co-treated with mono-(2-ethylhexyl)phthalate co-treated with monobutyl phthalate co-treated with monoisononylphthalate co-treated with mono-isobutyl phthalate co-treated with mono-benzyl phthalate] affects the expression of CDK1 mRNA (PMID 39752319)
- [monoethyl phthalate co-treated with mono-(2-ethylhexyl)phthalate co-treated with mono-isobutyl phthalate co-treated with monoisononylphthalate co-treated with mono-benzyl phthalate] results in decreased expression of CDK2 mRNA (PMID 31884101)
- [monoethyl phthalate co-treated with mono-(2-ethylhexyl)phthalate co-treated with mono-isobutyl phthalate co-treated with monoisononylphthalate co-treated with mono-benzyl phthalate] results in decreased expression of CDK4 mRNA (PMID 31884101)
- [monoethyl phthalate co-treated with mono-(2-ethylhexyl)phthalate co-treated with mono-isobutyl phthalate co-treated with monoisononylphthalate co-treated with mono-benzyl phthalate] results in increased expression of CDKN1A mRNA (PMID 31884101)
- [monoethyl phthalate co-treated with mono-(2-ethylhexyl)phthalate co-treated with mono-isobutyl phthalate co-treated with monoisononylphthalate co-treated with mono-benzyl phthalate] results in decreased expression of CDKN1B mRNA (PMID 31884101)
- [monoethyl phthalate co-treated with mono-(2-ethylhexyl)phthalate co-treated with mono-isobutyl phthalate co-treated with monoisononylphthalate co-treated with mono-benzyl phthalate] results in decreased expression of CDKN1C mRNA (PMID 31884101)
- [monoethyl phthalate co-treated with mono-(2-ethylhexyl)phthalate co-treated with mono-isobutyl phthalate co-treated with monoisononylphthalate co-treated with mono-benzyl phthalate] results in increased expression of CDKN2A mRNA (PMID 31884101)
- [monoethyl phthalate co-treated with mono-(2-ethylhexyl)phthalate co-treated with monobutyl phthalate co-treated with monoisononylphthalate co-treated with mono-isobutyl phthalate co-treated with mono-benzyl phthalate] results in increased expression of CDKN2B mRNA (PMID 33511402)
- [monoethyl phthalate co-treated with mono-(2-ethylhexyl)phthalate co-treated with mono-isobutyl phthalate co-treated with monoisononylphthalate co-treated with mono-benzyl phthalate] results in increased expression of CDKN2B mRNA (PMID 31884101)
- [monoethyl phthalate co-treated with mono-(2-ethylhexyl)phthalate co-treated with mono-isobutyl phthalate co-treated with monoisononylphthalate co-treated with mono-benzyl phthalate] results in decreased expression of CDKN2C mRNA (PMID 31884101)
- [monoethyl phthalate co-treated with mono-(2-ethylhexyl)phthalate co-treated with mono-isobutyl phthalate co-treated with monoisononylphthalate co-treated with mono-benzyl phthalate] affects the expression of CDKN2D mRNA (PMID 31884101)
- [monoethyl phthalate co-treated with mono-(2-ethylhexyl)phthalate co-treated with monobutyl phthalate co-treated with monoisononylphthalate co-treated with mono-isobutyl phthalate co-treated with mono-benzyl phthalate] affects the expression of CENPA mRNA (PMID 39752319)
- [monoethyl phthalate co-treated with mono-(2-ethylhexyl)phthalate co-treated with monobutyl phthalate co-treated with monoisononylphthalate co-treated with mono-isobutyl phthalate co-treated with mono-benzyl phthalate] affects the expression of CENPE mRNA (PMID 39752319)
- [monoethyl phthalate co-treated with mono-(2-ethylhexyl)phthalate co-treated with monobutyl phthalate co-treated with monoisononylphthalate co-treated with mono-isobutyl phthalate co-treated with mono-benzyl phthalate] affects the expression of CENPN mRNA (PMID 39752319)
- [monoethyl phthalate co-treated with mono-(2-ethylhexyl)phthalate co-treated with monobutyl phthalate co-treated with monoisononylphthalate co-treated with mono-isobutyl phthalate co-treated with mono-benzyl phthalate] affects the expression of CENPS mRNA (PMID 39752319)
- [monoethyl phthalate co-treated with mono-(2-ethylhexyl)phthalate co-treated with monobutyl phthalate co-treated with monoisononylphthalate co-treated with mono-isobutyl phthalate co-treated with mono-benzyl phthalate] affects the expression of CERS5 mRNA (PMID 39752319)
- [monoethyl phthalate co-treated with mono-(2-ethylhexyl)phthalate co-treated with monobutyl phthalate co-treated with monoisononylphthalate co-treated with mono-isobutyl phthalate co-treated with mono-benzyl phthalate] affects the expression of CFAP144 mRNA (PMID 39752319)
- [monoethyl phthalate co-treated with mono-(2-ethylhexyl)phthalate co-treated with monobutyl phthalate co-treated with monoisononylphthalate co-treated with mono-isobutyl phthalate co-treated with mono-benzyl phthalate] affects the expression of CHAF1A mRNA (PMID 39752319)
- [monoethyl phthalate co-treated with mono-(2-ethylhexyl)phthalate co-treated with monobutyl phthalate co-treated with monoisononylphthalate co-treated with mono-isobutyl phthalate co-treated with mono-benzyl phthalate] affects the expression of CHP2 mRNA (PMID 39752319)
- [monoethyl phthalate co-treated with mono-(2-ethylhexyl)phthalate co-treated with monobutyl phthalate co-treated with monoisononylphthalate co-treated with mono-isobutyl phthalate co-treated with mono-benzyl phthalate] affects the expression of CHST15 mRNA (PMID 39752319)
- [monoethyl phthalate co-treated with mono-(2-ethylhexyl)phthalate co-treated with monobutyl phthalate co-treated with monoisononylphthalate co-treated with mono-isobutyl phthalate co-treated with mono-benzyl phthalate] affects the expression of CHTF18 mRNA (PMID 39752319)
- [monoethyl phthalate co-treated with mono-(2-ethylhexyl)phthalate co-treated with monobutyl phthalate co-treated with monoisononylphthalate co-treated with mono-isobutyl phthalate co-treated with mono-benzyl phthalate] affects the expression of CKS1B mRNA (PMID 39752319)
- [monoethyl phthalate co-treated with mono-(2-ethylhexyl)phthalate co-treated with monobutyl phthalate co-treated with monoisononylphthalate co-treated with mono-isobutyl phthalate co-treated with mono-benzyl phthalate] affects the expression of CKS2 mRNA (PMID 39752319)
- [monoethyl phthalate co-treated with mono-(2-ethylhexyl)phthalate co-treated with monobutyl phthalate co-treated with monoisononylphthalate co-treated with mono-isobutyl phthalate co-treated with mono-benzyl phthalate] affects the expression of CPQ mRNA (PMID 39752319)
- [monoethyl phthalate co-treated with mono-(2-ethylhexyl)phthalate co-treated with monobutyl phthalate co-treated with monoisononylphthalate co-treated with mono-isobutyl phthalate co-treated with mono-benzyl phthalate] affects the expression of CPXM2 mRNA (PMID 39752319)
- [monoethyl phthalate co-treated with mono-(2-ethylhexyl)phthalate co-treated with monobutyl phthalate co-treated with monoisononylphthalate co-treated with mono-isobutyl phthalate co-treated with mono-benzyl phthalate] affects the expression of CREB3L3 mRNA (PMID 39752319)
- [monoethyl phthalate co-treated with mono-(2-ethylhexyl)phthalate co-treated with monobutyl phthalate co-treated with monoisononylphthalate co-treated with mono-isobutyl phthalate co-treated with mono-benzyl phthalate] affects the expression of CRIM1 mRNA (PMID 39752319)
- [monoethyl phthalate co-treated with mono-(2-ethylhexyl)phthalate co-treated with monobutyl phthalate co-treated with monoisononylphthalate co-treated with mono-isobutyl phthalate co-treated with mono-benzyl phthalate] affects the expression of CRYBA4 mRNA (PMID 39752319)
- [monoethyl phthalate co-treated with mono-(2-ethylhexyl)phthalate co-treated with monobutyl phthalate co-treated with monoisononylphthalate co-treated with mono-isobutyl phthalate co-treated with mono-benzyl phthalate] affects the expression of CTSC mRNA (PMID 39752319)
- [monoethyl phthalate co-treated with mono-(2-ethylhexyl)phthalate co-treated with monobutyl phthalate co-treated with monoisononylphthalate co-treated with mono-isobutyl phthalate co-treated with mono-benzyl phthalate] affects the expression of CTSF mRNA (PMID 39752319)
- [monoethyl phthalate co-treated with mono-(2-ethylhexyl)phthalate co-treated with monobutyl phthalate co-treated with monoisononylphthalate co-treated with mono-isobutyl phthalate co-treated with mono-benzyl phthalate] affects the expression of CXCL12 mRNA (PMID 39752319)
- [monoethyl phthalate co-treated with mono-(2-ethylhexyl)phthalate co-treated with monobutyl phthalate co-treated with monoisononylphthalate co-treated with mono-isobutyl phthalate co-treated with mono-benzyl phthalate] affects the expression of CYFIP2 mRNA (PMID 39752319)
- [monoethyl phthalate co-treated with mono-(2-ethylhexyl)phthalate co-treated with mono-isobutyl phthalate co-treated with monoisononylphthalate co-treated with mono-benzyl phthalate] results in decreased expression of CYP11A1 mRNA (PMID 31884101)
- [monobutyl phthalate co-treated with mono-benzyl phthalate co-treated with mono-(2-ethylhexyl)phthalate co-treated with monoisononylphthalate] results in decreased expression of CYP17A1 mRNA (PMID 31015488)
- [monoethyl phthalate co-treated with mono-(2-ethylhexyl)phthalate co-treated with mono-isobutyl phthalate co-treated with monoisononylphthalate co-treated with mono-benzyl phthalate] results in decreased expression of CYP17A1 mRNA (PMID 31884101)
- [monobutyl phthalate co-treated with mono-benzyl phthalate co-treated with mono-(2-ethylhexyl)phthalate co-treated with monoisononylphthalate] results in increased expression of CYP19A1 mRNA (PMID 31015488)
- [monoethyl phthalate co-treated with mono-(2-ethylhexyl)phthalate co-treated with mono-isobutyl phthalate co-treated with monoisononylphthalate co-treated with mono-benzyl phthalate] results in decreased expression of CYP19A1 mRNA (PMID 31884101)
- [monoethyl phthalate co-treated with mono-(2-ethylhexyl)phthalate co-treated with mono-isobutyl phthalate co-treated with monoisononylphthalate co-treated with mono-benzyl phthalate] results in increased expression of CYP1A1 mRNA (PMID 31884101)
- [monoethyl phthalate co-treated with mono-(2-ethylhexyl)phthalate co-treated with mono-isobutyl phthalate co-treated with monoisononylphthalate co-treated with mono-benzyl phthalate] results in decreased expression of CYP1B1 mRNA (PMID 31884101)
- [monoethyl phthalate co-treated with mono-(2-ethylhexyl)phthalate co-treated with monobutyl phthalate co-treated with monoisononylphthalate co-treated with mono-isobutyl phthalate co-treated with mono-benzyl phthalate] affects the expression of CYP26B1 mRNA (PMID 39752319)
- [monoethyl phthalate co-treated with mono-(2-ethylhexyl)phthalate co-treated with monobutyl phthalate co-treated with monoisononylphthalate co-treated with mono-isobutyl phthalate co-treated with mono-benzyl phthalate] affects the expression of DBF4 mRNA (PMID 39752319)
- [monoethyl phthalate co-treated with mono-(2-ethylhexyl)phthalate co-treated with monobutyl phthalate co-treated with monoisononylphthalate co-treated with mono-isobutyl phthalate co-treated with mono-benzyl phthalate] affects the expression of DBI mRNA (PMID 39752319)
- [monoethyl phthalate co-treated with mono-(2-ethylhexyl)phthalate co-treated with monobutyl phthalate co-treated with monoisononylphthalate co-treated with mono-isobutyl phthalate co-treated with mono-benzyl phthalate] affects the expression of DBP mRNA (PMID 39752319)
- [monoethyl phthalate co-treated with mono-(2-ethylhexyl)phthalate co-treated with monobutyl phthalate co-treated with monoisononylphthalate co-treated with mono-isobutyl phthalate co-treated with mono-benzyl phthalate] affects the expression of DCC mRNA (PMID 39752319)
- [monoethyl phthalate co-treated with mono-(2-ethylhexyl)phthalate co-treated with monobutyl phthalate co-treated with monoisononylphthalate co-treated with mono-isobutyl phthalate co-treated with mono-benzyl phthalate] affects the expression of DDAH1 mRNA (PMID 39752319)
- [monoethyl phthalate co-treated with mono-(2-ethylhexyl)phthalate co-treated with monobutyl phthalate co-treated with monoisononylphthalate co-treated with mono-isobutyl phthalate co-treated with mono-benzyl phthalate] affects the expression of DDX39A mRNA (PMID 39752319)
- [monoethyl phthalate co-treated with mono-(2-ethylhexyl)phthalate co-treated with monobutyl phthalate co-treated with monoisononylphthalate co-treated with mono-isobutyl phthalate co-treated with mono-benzyl phthalate] affects the expression of DLGAP5 mRNA (PMID 39752319)
- [monobutyl phthalate co-treated with mono-benzyl phthalate co-treated with mono-(2-ethylhexyl)phthalate co-treated with monoisononylphthalate] results in increased expression of DMRT1 mRNA (PMID 31015488)
- [monoethyl phthalate co-treated with mono-(2-ethylhexyl)phthalate co-treated with monobutyl phthalate co-treated with monoisononylphthalate co-treated with mono-isobutyl phthalate co-treated with mono-benzyl phthalate] affects the expression of DNAJB13 mRNA (PMID 39752319)
- [monoethyl phthalate co-treated with mono-(2-ethylhexyl)phthalate co-treated with monobutyl phthalate co-treated with monoisononylphthalate co-treated with mono-isobutyl phthalate co-treated with mono-benzyl phthalate] affects the expression of DOCK5 mRNA (PMID 39752319)
- [monoethyl phthalate co-treated with mono-(2-ethylhexyl)phthalate co-treated with monobutyl phthalate co-treated with monoisononylphthalate co-treated with mono-isobutyl phthalate co-treated with mono-benzyl phthalate] affects the expression of DQX1 mRNA (PMID 39752319)
- [monoethyl phthalate co-treated with mono-(2-ethylhexyl)phthalate co-treated with monobutyl phthalate co-treated with monoisononylphthalate co-treated with mono-isobutyl phthalate co-treated with mono-benzyl phthalate] affects the expression of DSTN mRNA (PMID 39752319)
- [monoethyl phthalate co-treated with mono-(2-ethylhexyl)phthalate co-treated with monobutyl phthalate co-treated with monoisononylphthalate co-treated with mono-isobutyl phthalate co-treated with mono-benzyl phthalate] affects the expression of EEF1B2 mRNA (PMID 39752319)
- [monoethyl phthalate co-treated with mono-(2-ethylhexyl)phthalate co-treated with monobutyl phthalate co-treated with monoisononylphthalate co-treated with mono-isobutyl phthalate co-treated with mono-benzyl phthalate] affects the expression of EGR3 mRNA (PMID 39752319)
- [monoethyl phthalate co-treated with mono-(2-ethylhexyl)phthalate co-treated with monobutyl phthalate co-treated with monoisononylphthalate co-treated with mono-isobutyl phthalate co-treated with mono-benzyl phthalate] affects the expression of ELOVL2 mRNA (PMID 39752319)
- [monoethyl phthalate co-treated with mono-(2-ethylhexyl)phthalate co-treated with monobutyl phthalate co-treated with monoisononylphthalate co-treated with mono-isobutyl phthalate co-treated with mono-benzyl phthalate] affects the expression of EPHX2 mRNA (PMID 39752319)
- [monoethyl phthalate co-treated with mono-(2-ethylhexyl)phthalate co-treated with mono-isobutyl phthalate co-treated with monoisononylphthalate co-treated with mono-benzyl phthalate] results in decreased expression of ESR1 mRNA (PMID 31884101)
- [monoethyl phthalate co-treated with mono-(2-ethylhexyl)phthalate co-treated with mono-isobutyl phthalate co-treated with monoisononylphthalate co-treated with mono-benzyl phthalate] results in decreased expression of ESR2 mRNA (PMID 31884101)
- [monoethyl phthalate co-treated with mono-(2-ethylhexyl)phthalate co-treated with monobutyl phthalate co-treated with monoisononylphthalate co-treated with mono-isobutyl phthalate co-treated with mono-benzyl phthalate] affects the expression of ETL4 mRNA (PMID 39752319)
- [monoethyl phthalate co-treated with mono-(2-ethylhexyl)phthalate co-treated with monobutyl phthalate co-treated with monoisononylphthalate co-treated with mono-isobutyl phthalate co-treated with mono-benzyl phthalate] affects the expression of FABP3 mRNA (PMID 39752319)
- [monoethyl phthalate co-treated with mono-(2-ethylhexyl)phthalate co-treated with monobutyl phthalate co-treated with monoisononylphthalate co-treated with mono-isobutyl phthalate co-treated with mono-benzyl phthalate] affects the expression of FETUB mRNA (PMID 39752319)
- [monoethyl phthalate co-treated with mono-(2-ethylhexyl)phthalate co-treated with monobutyl phthalate co-treated with monoisononylphthalate co-treated with mono-isobutyl phthalate co-treated with mono-benzyl phthalate] affects the expression of FILIP1L mRNA (PMID 39752319)
- [monoethyl phthalate co-treated with mono-(2-ethylhexyl)phthalate co-treated with monobutyl phthalate co-treated with monoisononylphthalate co-treated with mono-isobutyl phthalate co-treated with mono-benzyl phthalate] affects the expression of FKBP6 mRNA (PMID 39752319)
- [monoethyl phthalate co-treated with mono-(2-ethylhexyl)phthalate co-treated with monobutyl phthalate co-treated with monoisononylphthalate co-treated with mono-isobutyl phthalate co-treated with mono-benzyl phthalate] affects the expression of FMN1 mRNA (PMID 39752319)
